Candidate Homo sapiens genes, from OCR of the figure and alias matching: MAPK13, IL22RA2, MAPK10, MAPK14, MAPK9, MAPK12, MAPK11, MAPK8, IL22, MAPK1, MAPK3, STAT3

Caption: IL-22 signaling pathway. IL-22 binds to a heterodimer receptor complex of IL-22R1 and IL-10R2, present in the surface of several non-hematopoietic cells [, –]. A monomer of IL-22 activates its receptor [, ] by sequentially binding with IL-22R1, and as a complex undergoes a conformational change that allows the complex association to IL-10R2 which initiates the downstream signaling cascade []. Upon complex formation with IL-10R2 tyrosine and serine STAT3 phosphorylation is triggered through activated Jak1 and Tyk2; IL-22 can additionally activate kinases p38, MEK/ERK JNK and STAT1 and STAT5 [, ]. Alternatively, IL-22 function can be negatively regulated by the soluble high affinity receptor IL-22BP []. Upon activation of these signaling pathways, IL-22 enhances epithelial cell survival and regeneration and protects barrier integrity and microbial protection.
Paper: Biological and Pathological Activities of Interleukin-22. Mirna Perusina Lanfranca, et al. J Mol Med (Berl). ;94(5):523-534. PMC4860114, Figure 1
Pathway figure: IL-22 signaling pathway
